Compound: Oleandomycin 2'-O-phosphate
KEGG compound C03796

## Properties
- Formula: C35H62NO15P
- Exact mass: 767.3857
- Mol weight: 767.84

## Reactions
- ATP + Oleandomycin <=> ADP + Oleandomycin 2'-O-phosphate (R03780, EC 2.7.1.136)

## Classification
- Lipids > PK  Polyketides > PK04 Macrolides and lactone polyketides

## Cross-references
- PubChem: 6545
- NIKKAJI: J2.748.286D
